IGHG2 (immunoglobulin heavy constant gamma 2 (G2m marker))
Signalling relations curated in SPIKE. Organism: Homo sapiens.

Interacts with: USF2 (Y2H) [PMID 17145710]